rubradirin biosynthetic gene cluster from Streptomyces achromogenes subsp. rubradiris (MIBiG BGC0000141)

Organism: Streptomyces achromogenes subsp. rubradiris (NCBI taxon 285531)
Biosynthetic class: PKS
Locus: AJ871581.1. Evidence linking the locus to the compound: Enzymatic assays
Annotation: completeness unknown, quality questionable.

Compounds
- rubradirin: C48H46N4O20, 998.2705 Da; SMILES CC1/C=C(/C(=O)C2=C3C(=CC(=C2O)C)C(=O)C4=C(C3=O)OC(CN4)(C(=O)C(C1OC(=O)C5=C(C(=CC(=N5)C(=O)NC6=C(OC7=C(C6=O)C=CC(=C7)OC)O)OC8CC(C(C(O8)C)OC)(C)[N+](=O)[O-])O)O)C)\C; bioactivity: antibacterial; database ids pubchem:5459344

Genes, in cluster order
- rubT1 (CAI94676.1): putative ABC transporter. predicted role: transport
- rubN2 (CAI94677.1): putative TDP-glucose dehydratase. predicted role: biosynthetic, additional; domain order NAD_binding_4
- CAI94678.1: hypothetical protein. predicted role: biosynthetic, additional
- rubR1 (CAI94679.1): putative translation initiation factor
- CAI94680.1: hypothetical protein. predicted role: biosynthetic, additional
- rubP6 (CAI94681.1): cytochrome P450. predicted role: biosynthetic, additional; domains p450
- rubA (CAI94682.1): putative polyketide synthase. predicted role: biosynthetic; domain order CAL_domain - ACP - PKS_KS(Modular-KS) - PKS_AT - PKS_DH - PKS_KR - ACP - PKS_KS(Modular-KS) - PKS_AT - PKS_PP - PKS_KS(Modular-KS) - PKS_AT - PKS_KR - PKS_PP - PKS_Docking_Cterm
- rubR2 (CAI94683.1): putative 30S ribosomal protein modification
- rubR3 (CAI94684.1): putative Translation initiation factor
- CAI94685.1: hypothetical protein
- CAI94686.1: hypothetical protein. predicted role: biosynthetic, additional; domain order AMP-binding
- CAI94687.1: hypothetical protein. predicted role: biosynthetic, additional
- CAI94688.1: hypothetical protein. predicted role: biosynthetic, additional
- rubK (CAI94689.1): putative AHBA synthase. predicted role: biosynthetic, additional; domain order Aminotran_1_2
- rubL (CAI94690.1): putative oxidoreductase. predicted role: biosynthetic, additional
- rubM (CAI94691.1): putative phosphatase. predicted role: biosynthetic, additional
- rubN (CAI94692.1): putative kinase. predicted role: other
- rubG1 (CAI94693.1): putative glycosyltransferase. predicted role: biosynthetic, additional; domains Glyco_transf_28, MGT
- Rub7 (CAI94694.1): hypothetical protein
- CAI94695.1: hypothetical protein. predicted role: biosynthetic, additional; domains PhyH
- rubN8 (CAI94696.1): hypothetical protein. predicted role: biosynthetic; domains CaiA, Acyl-CoA_dh_N, Acyl-CoA_dh_M, Acyl-CoA_dh_1
- rubN5 (CAI94697.1): hypothetical protein
- rubN4 (CAI94698.1): putative aminotransferase. predicted role: biosynthetic, additional; domains DegT_DnrJ_EryC1
- rubRg1 (CAI94699.1): putative regulator. predicted role: regulatory
- rubF1 (CAI94700.1): hypothetical protein. predicted role: biosynthetic, additional; domains PhyH
- rubF2 (CAI94701.1): putative quinone oxidoreductase. predicted role: biosynthetic, additional; domain order PKS_ER
- rubF (CAI94702.1): putative amide synthase
- rubF3 (CAI94703.1): hypothetical protein. predicted role: biosynthetic, additional; domain order Condensation_Starter
- rubF4 (CAI94704.1): putative cytochrome P450. predicted role: biosynthetic, additional; domains p450
- rubF5 (CAI94705.1): putative acid AMP ligase. predicted role: biosynthetic, additional; domain order AMP-binding
- rubF6 (CAI94706.1): putative aminocoumarin ligase. predicted role: biosynthetic, additional; domain order AMP-binding
- rubF7 (CAI94707.1): putative F420 dependent NADP reductase
- rubP3 (CAI94708.1): putative Hydroxylase. predicted role: other
- CAI94709.1: hypothetical protein
- CAI94710.1: hypothetical protein
- rubRg2 (CAI94711.1): putative transcription regulator. predicted role: regulatory
- CAI94712.1: hypothetical protein
- rubB (CAI94713.1): putative polyketide synthase. predicted role: biosynthetic; domain order PKS_KS(Modular-KS) - PKS_AT - PKS_DH - PKS_KR - PKS_PP - PKS_KS(Modular-KS) - PKS_AT - PKS_DH - PKS_KR - PKS_PP - PKS_KS(Modular-KS) - PKS_AT - PKS_DH - PKS_KR - PKS_PP
- rubP1 (CAI94716.1): putative hydroxyphenylpropionate. predicted role: biosynthetic, additional
- rubC1 (CAI94718.1): putative CoA ligase. predicted role: biosynthetic; amp-binding domain accepting tyrosine (Structure-based inference); domain order AMP-binding - AMP-binding - PCP
- rubC2 (CAI94719.1): putative cytochrome P450. predicted role: biosynthetic; domains novI, p450
- rubC3 (CAI94720.1): putative oxyacyl-(acyl carrier protein) reductase. predicted role: biosynthetic, additional; domain order PKS_KR
- rubJ (CAI94721.1): putative aDHQ dehydratase
- CAI94722.1: hypothetical protein. predicted role: biosynthetic, additional; domain order Thioesterase
- rubP4 (CAI94723.1): putative hydroxylase. predicted role: other
- rubG (CAI94724.1): putative aDHQ synthase. predicted role: biosynthetic, additional; domains DHQ_synthase
- rubH (CAI94725.1): putative aDAHP synthase
- rubP2 (CAI94726.1): putative cytochrome P450. predicted role: biosynthetic, additional; domains p450
- rubG2 (CAI94727.1): putative glycosyltransferase. predicted role: biosynthetic, additional; domains MGT
- rubRg3 (CAI94728.1): putative transcription activator. predicted role: regulatory
- rubN7 (CAI94729.1): hypothetical protein
- rubN6 (CAI94730.1): putative 4-Ketoreductase. predicted role: biosynthetic, additional; domain order NAD_binding_4
- rubN3 (CAI94731.1): putative TDP-glucose-2,3-dehydratase
- rubN1 (CAI94732.1): putative TDP-glucose synthase. predicted role: biosynthetic, additional; domains NTP_transf_3
- rubP5 (CAI94733.1): hypothetical protein. predicted role: biosynthetic, additional
- rubC4 (CAI94734.1): hypothetical protein. predicted role: biosynthetic; domains LmbU
- rubC5 (CAI94735.1): putative secreted protein. predicted role: biosynthetic, additional
- rubRg4 (CAI94736.1): putative transcription activator. predicted role: regulatory

References: PMID 9387157, PMID 12889805